Organism: Drosophila melanogaster

Components:
- Ncoa6 (UniProt A8DYV5)
- trr (Histone-lysine N-methyltransferase trr, UniProt Q8IRW8)
- ash2 (Set1/Ash2 histone methyltransferase complex subunit ASH2, UniProt Q94545)
- wds (Protein will die slowly, UniProt Q9V3J8)
- Dpy-30L1 (Protein dpy-30 homolog, UniProt Q9VKQ9)
- Utx (UniProt Q9VL07)
- Rbbp5 (Retinoblastoma-binding protein 5 homolog, UniProt Q9VPH8)
- Ptip (UniProt Q9VUB7)
- Pa1 (UniProt Q9VYZ8)
- Lpt (UniProt Q9W1H0)

EC: 1.14.11.68, 2.1.1.354
Rhea reactions: RHEA:60260, RHEA:60224
Evidence: biological system reconstruction evidence based on inference from background scientific knowledge used in manual assertion (ECO:0005547)
References: PMID 23166019, PMID 27257261

Complex: Histone-lysine N-methyltransferase/demethylase TRR complex
Complex Portal accession: CPX-2284
Also called: COMPASS-Like complex; Trithorax-related complex proteins associated with Set1-LIKE; MLL3/4 complex; Trr complex

Histone lysine methyltransferase complex which methylates lysine-4 on the histone H3 tail at important regulatory regions in the genome and thus modulates chromatin structures and DNA accessibility. Distinct H3K4 methylation states resulting in activation of cis-regulatory enhancer elements that control the transcriptional regulation of developmental genes. The UTX subunit is a histone demethylase that specifically demethylates trimethylated and dimethylated Lys-27 of histone H3, enabling nej (Q9W321)-mediated H3K27 acetylation. Methylation of Lys-4 and concomitant demethylation of Lys-27 regulates the recruitment of the PRC1 complex (CPX-2578/CPX-2590) and monoubiquitination of histone H2A.

Gene Ontology: MLL3/4 complex (GO:0044666); histone methyltransferase activity (H3-K4 specific) (GO:0042800); positive regulation of transcription by RNA polymerase II (GO:0045944); histone H3-tri/di-methyl-lysine-27 demethylase activity (GO:0071558)